# Pyrimidine ribonucleotide biosynthesis, UMP => UDP/UTP,CDP/CTP
KEGG module M00052
Class: Pathway modules > Nucleotide metabolism > Pyrimidine metabolism

Reaction steps
1. UMP => UDP. ATP + UMP <=> ADP + UDP (R00158, EC 2.7.4.14, 2.7.4.22, 2.7.4.4); catalysed by uridylate kinase (pyrH, K09903), UMP-CMP kinase (CMPK1, UMPK, K13800), UMP-CMP kinase 2, mitochondrial (CMPK2, K13809). Genes: human CMPK1, CMPK2; budding yeast URA6; Arabidopsis AT3G18680, AT3G60180, AT4G25280, PYR6; E. coli pyrH.
2. UDP => UTP. ATP + UDP <=> ADP + UTP (R00156, EC 2.7.4.6); catalysed by nucleoside-diphosphate kinase (ndk, NME, K00940), adenylate/nucleoside-diphosphate kinase (AK9, K18533). Genes: human NME6, NME7, NME1, NME2, NME3, NME4, NME1-NME2, NME5, AK9; budding yeast YNK1; Arabidopsis NDPK1, NDPK3, AT4G23900, NDPK2; E. coli ndk.
3. UTP => CTP. ATP + UTP + Ammonia <=> ADP + Orthophosphate + CTP (R00571, EC 6.3.4.2); catalysed by CTP synthase (pyrG, CTPS, K01937). Genes: human CTPS1, CTPS2; budding yeast URA7, URA8; Arabidopsis AT1G30820, AT2G34890, emb2742, AT4G02120, AT4G20320; E. coli pyrG. Alternatively: ATP + UTP + L-Glutamine + H2O <=> ADP + Orthophosphate + CTP + L-Glutamate (R00573, EC 6.3.4.2); catalysed by CTP synthase (pyrG, CTPS, K01937). Genes: human CTPS1, CTPS2; budding yeast URA7, URA8; Arabidopsis AT1G30820, AT2G34890, emb2742, AT4G02120, AT4G20320; E. coli pyrG.
4. CTP => CDP. ATP + CDP <=> ADP + CTP (R00570, EC 2.7.4.6); catalysed by nucleoside-diphosphate kinase (ndk, NME, K00940), adenylate/nucleoside-diphosphate kinase (AK9, K18533). Genes: human NME6, NME7, NME1, NME2, NME3, NME4, NME1-NME2, NME5, AK9; budding yeast YNK1; Arabidopsis NDPK1, NDPK3, AT4G23900, NDPK2; E. coli ndk.

Required orthologs, block by block
1. UMP-CMP kinase (CMPK1, UMPK, K13800) or UMP-CMP kinase 2, mitochondrial (CMPK2, K13809) or uridylate kinase (pyrH, K09903)
2. nucleoside-diphosphate kinase (ndk, NME, K00940) or adenylate/nucleoside-diphosphate kinase (AK9, K18533)
3. CTP synthase (pyrG, CTPS, K01937)

Logical definition
(K13800,K13809,K09903) (K00940,K18533) K01937

Pathways
Pyrimidine metabolism (map00240)
Metabolic pathways (map01100)
Nucleotide metabolism (map01232)
Biosynthesis of cofactors (map01240)
